# SIK1 (salt inducible kinase 1)

Organism: Homo sapiens
Source: PhosphoSitePlus kinase-substrate dataset
Notation: residue and position, then seven residues on each side, with modifiable residues in lower case

Substrates (2):
- HDAC5 (histone deacetylase 5): S661 QALGRTQsSPAAPGG (in vivo and in vitro)
- NCOR2 (nuclear receptor corepressor 2): T1383 KLLKREGtPPPPPPs (in vivo and in vitro)
